Chorismate biosynthesis in Haemophilus influenzae (strain PittEE)

Class: Metabolic intermediate biosynthesis

Sub-pathway: chorismate from D-erythrose 4-phosphate and phosphoenolpyruvate
Step 2 of 7: 3-dehydroquinate synthase, gene aroB (CGSHiEE_02200), UniProt A5UAU8, EC 4.2.3.4
  7-phospho-2-dehydro-3-deoxy-D-arabino-heptonate = 3-dehydroquinate + phosphate [RHEA:21968]
  Cofactors: Co(2+), Zn(2+), NAD(+)
  Location: Cytoplasm
  Evidence for the pathway: by sequence model
Step 3 of 7: 3-dehydroquinate dehydratase, gene aroQ (CGSHiEE_07110), UniProt A5UDA0, EC 4.2.1.10
  3-dehydroquinate = 3-dehydroshikimate + H2O [RHEA:21096]
  Evidence for the pathway: by sequence model
Step 4 of 7: Shikimate dehydrogenase (NADP(+)), gene aroE (CGSHiEE_08920), UniProt A5UE78, EC 1.1.1.25
  shikimate + NADP(+) = 3-dehydroshikimate + NADPH + H(+) [RHEA:17737]
  Function: Involved in the biosynthesis of the chorismate, which leads to the biosynthesis of aromatic amino acids. Catalyzes the reversible NADPH linked reduction of 3-dehydroshikimate (DHSA) to yield shikimate (SA).
  Evidence for the pathway: by sequence model
Step 5 of 7: Shikimate kinase, gene aroK (CGSHiEE_02205), UniProt A5UAU9, EC 2.7.1.71
  shikimate + ATP = 3-phosphoshikimate + ADP + H(+) [RHEA:13121]
  Cofactors: Mg(2+)
  Location: Cytoplasm
  Function: Catalyzes the specific phosphorylation of the 3-hydroxyl group of shikimic acid using ATP as a cosubstrate.
  Evidence for the pathway: by sequence model
Step 6 of 7: 3-phosphoshikimate 1-carboxyvinyltransferase, gene aroA (CGSHiEE_05550), UniProt A5UCH8, EC 2.5.1.19
  3-phosphoshikimate + phosphoenolpyruvate => 5-O-(1-carboxyvinyl)-3-phosphoshikimate + phosphate [RHEA:21256]
  Location: Cytoplasm
  Function: Catalyzes the transfer of the enolpyruvyl moiety of phosphoenolpyruvate (PEP) to the 5-hydroxyl of shikimate-3-phosphate (S3P) to produce enolpyruvyl shikimate-3-phosphate and inorganic phosphate.
  Evidence for the pathway: by sequence model
Step 7 of 7: Chorismate synthase, gene aroC (CGSHiEE_02270), UniProt A5UAV8, EC 4.2.3.5
  5-O-(1-carboxyvinyl)-3-phosphoshikimate = chorismate + phosphate [RHEA:21020]
  Cofactors: FMNH2
  Evidence for the pathway: by sequence model
